MNXR192177: nitrogenase (flavodoxin)

Reaction: 4 Oxidized-flavodoxins + H2 + 16 ADP + 2 NH4(+) + 16 phosphate = 4 Reduced-flavodoxins + 16 ATP + N2 + 16 H2O
Not balanced or not checked.
EC numbers: 1.19.6.1 (nitrogenase (flavodoxin))

The same reaction in each source database:
- ModelSEED rxn46323: 16 H2O + 16 ATP + N2 + 4 Reduced-flavodoxins = 16 ADP + 16 Phosphate + 2 NH3 + 6 H+ + H2 + 4 Oxidized-flavodoxins
